# Slc22a17
Organism: Mus musculus
Protein name: Solute carrier family 22 member 17

Ligands in cell-cell communication lists:
1. Lcn2 (Neutrophil gelatinase-associated lipocalin): listed by CellTalkDB, ConnectomeDB2025; inferred from the human pair; PMID 28249896, 26635366